A biochemical reaction

[Equation]
3-Oxoisoapionate 4-phosphate <=> Erythrulose 1-phosphate + CO2

[Compounds]
CO2 (C00011, CO2)
Erythrulose 1-phosphate (C03394, C4H9O7P)
3-Oxoisoapionate 4-phosphate (C22278, C5H9O9P)

The reaction described above: 3-oxoisoapionate 4-phosphate carboxy-lyase
KEGG reaction R12610

[Enzymes]
3-oxoisoapionate-4-phosphate decarboxylase (EC 4.1.1.121)
